Pathway figure: Model for the function of Xsprouty2 in Xenopus gastrulation
Paper: Xenopus Sprouty2 inhibits FGF-mediated gastrulation movements but does not affect mesoderm induction and patterning. Stephen L. Nutt, et al. Genes Dev. 2001 May 1;15(9):1152-1166. PMC312687, F8
Possible Homo sapiens genes, matched automatically to the figure's text: FGFR2, FGFR4, FGFR3, FGFRL1, NRAS, HRAS, KRAS, FGFR1

Caption: Model for the function of Xsprouty2 in Xenopus gastrulation. At least two signaling pathways emanate from the FGFR during gastrulation: a Xsprouty2-insensitive signal through the Ras/MAPK pathway results in mesoderm induction/maintenance as well as Xsprouty2, Xbra, and indirectly eFGF and Xwnt11 expression. The second Xsprouty2-sensitive pathway results in Ca2+ mobilization and convergent extension, two processes known to require Xwnt11 signaling. Thus, Xsprouty2 functions to coordinate the distinct roles of the FGFR in mesoderm induction and morphogenesis. See discussion for further details.
